Decrease, Oogenesis
Key event 1366, AOP-Wiki

Level of organisation: Organ
Upstream events: Increase, Follicular atresia; Increase, Oocyte apoptosis; Increase, Ovarian follicle breakdown
Downstream events: Reduction, Cumulative fecundity and spawning; Decrease, Fecundity

Part of:
- Deposition of energy leading to population decline via DNA strand breaks and follicular atresia (AOP 216, as key event)
- Deposition of energy leading to population decline via DNA strand breaks and oocyte apoptosis (AOP 238, as key event)
- Deposition of energy leading to population decline via DNA oxidation and follicular atresia (AOP 299, as key event)
- Deposition of energy leading to population decline via DNA oxidation and oocyte apoptosis (AOP 311, as key event)
- DNA methyltransferase inhibition leading to population decline (1) (AOP 336, as key event)
- DNA methyltransferase inhibition leading to population decline (2) (AOP 337, as key event)
- DNA methyltransferase inhibition leading to population decline (3) (AOP 338, as key event)
- DNA methyltransferase inhibition leading to population decline (4) (AOP 339, as key event)
- Deposition of ionizing energy leads to population decline via impaired meiosis (AOP 396, as key event)